MNXR152292: 5,6,7,8-tetrahydrobiopterin:NAD+ oxidoreductase

Reaction: NADH + H(+) + (6R)-L-erythro-6,7-dihydrobiopterin = (6R)-L-erythro-5,6,7,8-tetrahydrobiopterin + NAD(+)
Mass and charge balanced.
Compounds:
- NADH (MNXM10; chebi:57945), C21H27N7O14P2, charge -2, SMILES NC(=O)C1=CN([C@@H]2O[C@H](COP(=O)([O-])OP(=O)([O-])OC[C@H]3O[C@@H](N4C=NC5=C4N=CN=C5N)[C@H](O)[C@@H]3O)[C@@H](O)[C@H]2O)C=CC1
- H(+) (MNXM1; mnx:PROTON), H, charge 1, SMILES [H+]
- (6R)-L-erythro-6,7-dihydrobiopterin (MNXM730235; chebi:43120), C9H13N5O3, charge 0, SMILES C[C@H](O)[C@H](O)[C@H]1CNC2=NC(N)=NC(=O)C2=N1
- (6R)-L-erythro-5,6,7,8-tetrahydrobiopterin (MNXM1364259; chebi:59560), C9H15N5O3, charge 0, SMILES C[C@H](O)[C@H](O)[C@H]1CNC2=C(N1)C(=O)NC(N)=N2
- NAD(+) (MNXM8; chebi:57540), C21H26N7O14P2, charge -1, SMILES NC(=O)C1=CC=C[N+]([C@@H]2O[C@H](COP(=O)([O-])OP(=O)([O-])OC[C@H]3O[C@@H](N4C=NC5=C4N=CN=C5N)[C@H](O)[C@@H]3O)[C@@H](O)[C@H]2O)=C1
EC numbers: 1.5.1.34 (6,7-dihydropteridine reductase); 1.6.99.7 (Transferred entry: 1.5.1.34)

The same reaction in each source database:
- KEGG R01793 (5,6,7,8-tetrahydrobiopterin:NAD+ oxidoreductase): Dihydrobiopterin + NADH + H+ <=> Tetrahydrobiopterin + NAD+
- Rhea 32251: (6R)-L-erythro-5,6,7,8-tetrahydrobiopterin + NAD(+) = (6R)-L-erythro-6,7-dihydrobiopterin + NADH + H(+)
- ModelSEED rxn01313 (5,6,7,8-tetrahydrobiopterin:NAD+ oxidoreductase; NADH:6,7-dihydropteridine oxidoreductase; R01793; dihydropteridine reductase): NADH + H+ + Dihydrobiopterin = NAD + Tetrahydrobiopterin
- VMH DHPR: h + Nicotinamide adenine dinucleotide - reduced + 6,7-dihydrobiopterin => Nicotinamide adenine dinucleotide + 5,6,7,8-tetrahydrobiopterin
